Pathway figure: UDP-glucuronic acid biosynthetic pathway
Paper: UGD1, Encoding the Cryptococcus neoformans UDP-Glucose Dehydrogenase, Is Essential for Growth at 37°C and for Capsule Biosynthesis . Frédérique Moyrand, et al. Eukaryot Cell. 2004 Dec;3(6):1601-1608. PMC539039, F2

Caption: UDP-glucuronic acid biosynthetic pathway. The UGD1 gene encodes a UDP-glucose dehydrogenase, which catalyzes the conversion of UDP-glucose into UDP-glucuronic acid (). The UPD-glucuronic acid is then transformed into UDP-glucose by a UDP-xylose synthase encoded by the UXS1 gene ().
